Advances in HIV-1 Assembly
Advances in HIV-1 Assembly. Grigoriy Lerner, et al. Viruses. 2022 Mar;14(3):478. PMC8952333, F1

Schematic overview of HIV-1 assembly process. Gag and Env traffic via different routes to reach a common site of assembly on the PM. The path taken by Gag to reach the PM remains uncertain. Env travels through the secretory pathway to the PM, and then is rapidly endocytosed. Depicted here is a role for the recycling endosome in the outward movement of Env to the site of particle assembly. Following the assembly of the immature virion and packaging of the viral gRNA, cleavage of Gag occurs, leading to dramatic structural rearrangements and the formation of the mature virion. Adapted from HIV Replication Cycle by BioRender.com (2022).

Automatic matches of the figure's words to Homo sapiens gene names (unchecked): PARTICL, ERVW-1, ERVK-20, ERVK-18, ERVK-32, CLTA, CLTB, CLTC, FABP4, GTF3A, TFAP2A
